# C1b-C5x:*-O5x:C2b+C8y-C1y+C8y; C2b-C1y:*-C1y:C1b+C2c-C1x+C1z; C2b-C1y:*-C1y:C1b+C2c-C5x+C1z; C2c-C1z:*-O2x:C1a+C1a+C2b-C1a+C1a+C1y; C2c-C1z:*-O2x:C1a+C1a+C2b-C1a+C1a+C1y
KEGG reaction class RC03248 (atom-type changes at the reaction centre, the different atoms and the matched atoms)

Substrate-product pairs
* 20,21-Diprenylterpendole I / Lolitriol
* Lolitrem E / 20,21-Diprenylterpendole J
* Lolitrem B / 20,21-Diprenylterpendole C

Reactions
* 20,21-Diprenylterpendole I + 3 Oxygen + 3 NADPH + 3 H+ <=> Lolitriol + 3 NADP+ + 4 H2O (R10367)
* 20,21-Diprenylterpendole J + 3 Oxygen + 3 NADPH + 3 H+ <=> Lolitrem E + 3 NADP+ + 4 H2O (R10692)
* 20,21-Diprenylterpendole C + 3 Oxygen + 3 NADPH + 3 H+ <=> Lolitrem B + 3 NADP+ + 4 H2O (R10694)

Pathways
* Indole diterpene alkaloid biosynthesis (rn00403)
* Biosynthesis of secondary metabolites (rn01110)

Orthologs
* cytochrome P450 monooxygenase [EC:1.14.13.-] (K18395)
